LldR regulon
Brachybacterium faecium DSM 4810, RegPrecise 3

Biological process: Lactate utilization
Effector: L-lactate
Regulator family: GntR/Others
Regulator locus tag: Bfae_12010
Regulog: LldR - Micrococcineae
Regulator type: Transcription factor
Size: 2 genes in 2 operons
Method: comparative genomics reconstruction; positions are relative to the first gene's start codon

Regulated operons:
- lldR. Site: TGTGGTCAGACCACA at -147 (score 6.2). Genes: lldR (Bfae_12010): Lactate-responsive regulator LldR in Actinobacteria, GntR family.
- lldD. Site: TGTGGTCTGACCACA at -63 (score 6.2). Genes: lldD (Bfae_12000): L-lactate dehydrogenase (EC 1.1.2.3).
